5-hydroxy-7-(5-hydroxy-8-methoxy-2-methyl-4,6,9-trioxobenzo[g]chromen-7-yl)-8-methoxy-2-methylbenzo[g]chromene-4,6,9-trione (cpd35394) in ModelSEED biochemistry

formula C30H16O12, charge -2, mass 570.465; SMILES COC1=C(C2=C(OC)C(=O)c3cc4oc(C)cc(=O)c4c([O-])c3C2=O)C(=O)c2c(cc3oc(C)cc(=O)c3c2[O-])C1=O; InChIKey VSWWTKVILIZDGX-UHFFFAOYSA-L

Synonyms: airofusorin; aurofusarin

MetaCyc CPD-18245

Formed in:
- 2 NAD-P-OR-NOP + dimeric 9-hydroxyrubrofusarin <=> 2 H+ + 2 NADH-P-OR-NOP + 5-hydroxy-7-(5-hydroxy-8-methoxy-2-methyl-4,6,9-trioxobenzo[g]chromen-7-yl)-8-methoxy-2-methylbenzo[g]chromene-4,6,9-trione (rxn42105)
- H+ + NAD-P-OR-NOP + dimeric 9-hydroxyrubrofusarin-fuscofusarin <=> NADH-P-OR-NOP + 5-hydroxy-7-(5-hydroxy-8-methoxy-2-methyl-4,6,9-trioxobenzo[g]chromen-7-yl)-8-methoxy-2-methylbenzo[g]chromene-4,6,9-trione (rxn42991)